Reaction: ethanol (MNXM1108092) + H2O2 (MNXM732620) = acetaldehyde (MNXM75)
Not balanced or not checked.

The same reaction in each source database:
- ModelSEED: H2O2 + Ethanol = Acetaldehyde

Names: RXN66-1; reac_1214

Source identifiers: ModelSEED rxn31016
MetaNetX MNXR179580
